Reverse transsulfuration pathway and inputs from associated pathways
Neuroprotective Roles of the Reverse Transsulfuration Pathway in Alzheimer’s Disease. Bindu Diana Paul. Front Aging Neurosci. 2021;13:659402. PMC8007787, F1

The reverse transsulfuration pathway and inputs from associated pathways. Transsulfuration refers to the transfer of sulfur from homocysteine to cysteine. Dietary methionine is converted to homocysteine, via S-adenosylmethionine (SAM) and S-adenosylhomocysteine (SAH). Homocysteine is condensed with serine by cystathionine β-synthase (CBS) to form cystathionine, which is utilized by cystathionine γ-lyase (CSE) to generate cysteine. Cysteine can either enter the glutathione (GSH) biosynthetic pathway or be utilized as a substrate for hydrogen sulfide (H2S) biosynthesis. CBS generates H2S efficiently from a combination of cysteine and homocysteine, whereas CSE can utilize either cysteine or homocysteine by itself to generate the gaseous signaling molecule. A third enzyme, 3-mercaptopyruvate sulfurtransferase (3-MST) also generates H2S. 3-MST utilizes the 3-mercaptopyruvate generated by cysteine aminotransferase (CAT) by forming a persulfide on its active site (R-SH to R-SSH). The persulfide releases H2S in the presence of a reductant (R’-SH). Cysteine is converted to GSH by the sequential action of glutamyl cysteine ligase (GCL) and glutathione synthase (GS). Homocysteine is at the junction of the transsulfuration and remethylation pathway (where methionine is regenerated from homocysteine). Remethylation of homocysteine occurs in both a folate-independent and dependent pathway. In the folate-independent pathway, betaine/trimethylglycine (derived from choline) donates methyl groups in a reaction catalyzed by betaine–homocysteine methyltransferase (BHMT) to generate methionine. In the folate-dependent pathway, the vitamin B12-dependent enzyme, methionine synthase (MS), converts homocysteine to methionine and tetrahydrofolate (THF), where 5-Methyltetrahydrofolate (5-MTHF) acts as the methyl group donor. THF is converted to 5,10-methylenetetrahydrofolate (5,10-MTHF) by serine hydroxymethyltransferase (SHMT) which utilizes serine and vitamin B6. 5,10-methylenetetrahydrofolate reductase (MTHFR), then reduces 5,10-MTHF to 5-MTHF, which remethylates another molecule of homocysteine. MTHFR uses flavin adenine dinucleotide (FAD; the active form of vitamin B2) as a cofactor.

Possible Homo sapiens genes, matched automatically to the figure's text: VIT, HLA-DRB1, BHMT, MTHFR, CBS, CAT
